# Cloridarol (INN)
KEGG drug D07160

[Properties]
Formula: C15H11ClO2
Exact mass: 258.0448
Mol weight: 258.70

[Efficacy]
Vasodilator

[Classification]
Anatomical Therapeutic Chemical (ATC) classification > C CARDIOVASCULAR SYSTEM > C01 CARDIAC THERAPY > C01D VASODILATORS USED IN CARDIAC DISEASES > C01DX Other vasodilators used in cardiac diseases > C01DX15 Cloridarol

[Comment]
ATC code: C01DX15

[Cross-references]
CAS: 3611-72-1
PubChem: 51091499
LigandBox: D07160
NIKKAJI: J8.660F
